Staurosporine
Gallus gallus, Comparative Toxicogenomics Database, MeSH D019311

Staurosporine results in increased activity of protein:
- CASP1, CASP9 (PMID 14642398)

Interactions in context:
- 6-hydroxy-2,5,7,8-tetramethylchroman-2-carboxylic acid inhibits the reaction [Staurosporine results in increased activity of CASP3 protein] (PMID 14642398)
- 7-nitroindazole inhibits the reaction [Staurosporine results in increased activity of CASP3 protein] (PMID 14642398)
- Allopurinol inhibits the reaction [Staurosporine results in increased activity of CASP3 protein] (PMID 14642398)
- arachidonyltrifluoromethane inhibits the reaction [Staurosporine results in increased activity of CASP3 protein] (PMID 14642398)
- idebenone inhibits the reaction [Staurosporine results in increased activity of CASP3 protein] (PMID 14642398)
- manganese(III)-tetrakis(4-benzoic acid)porphyrin inhibits the reaction [Staurosporine results in increased activity of CASP3 protein] (PMID 14642398)
- [Rotenone co-treated with Oligomycins] inhibits the reaction [Staurosporine results in increased activity of CASP3 protein] (PMID 14642398)
- S-ethyl glutathione inhibits the reaction [Staurosporine results in increased activity of CASP3 protein] (PMID 14642398)
- Staurosporine results in increased cleavage of and results in increased activity of CASP3 protein (PMID 14642398)

Effects on cell and tissue processes:
- Enalapril inhibits the reaction [Staurosporine results in increased apoptotic process], in Telencephalon, Neurons, Cells, Cultured (PMID 10408248)
- moexipril inhibits the reaction [Staurosporine results in increased apoptotic process], in Telencephalon, Neurons, Cells, Cultured (PMID 10408248)
- Staurosporine results in increased apoptotic process, in Telencephalon, Neurons, Cells, Cultured (PMID 10408248)
- 7-nitroindazole inhibits the reaction [Staurosporine results in increased positive regulation of apoptotic DNA fragmentation], in Retinal Neurons, Cells, Cultured (PMID 14642398)
- Allopurinol inhibits the reaction [Staurosporine results in increased positive regulation of apoptotic DNA fragmentation], in Retinal Neurons, Cells, Cultured (PMID 14642398)
- idebenone inhibits the reaction [Staurosporine results in increased positive regulation of apoptotic DNA fragmentation], in Retinal Neurons, Cells, Cultured (PMID 14642398)
- S-ethyl glutathione inhibits the reaction [Staurosporine results in increased positive regulation of apoptotic DNA fragmentation], in Retinal Neurons, Cells, Cultured (PMID 14642398)
- Staurosporine results in increased positive regulation of apoptotic DNA fragmentation, in Retinal Neurons, Cells, Cultured (PMID 14642398)
- idebenone inhibits the reaction [Staurosporine results in increased positive regulation of cytosolic calcium ion concentration], in Retinal Neurons, Cells, Cultured (PMID 14642398)
- S-ethyl glutathione inhibits the reaction [Staurosporine results in increased positive regulation of cytosolic calcium ion concentration], in Retinal Neurons, Cells, Cultured (PMID 14642398)
- Staurosporine results in increased positive regulation of cytosolic calcium ion concentration, in Retinal Neurons, Cells, Cultured (PMID 14642398)
- 6-hydroxy-2,5,7,8-tetramethylchroman-2-carboxylic acid inhibits the reaction [Staurosporine results in increased positive regulation of reactive oxygen species biosynthetic process], in Retinal Neurons, Cells, Cultured (PMID 14642398)
- 7-nitroindazole inhibits the reaction [Staurosporine results in increased positive regulation of reactive oxygen species biosynthetic process], in Retinal Neurons, Cells, Cultured (PMID 14642398)
- Allopurinol inhibits the reaction [Staurosporine results in increased positive regulation of reactive oxygen species biosynthetic process], in Retinal Neurons, Cells, Cultured (PMID 14642398)
- arachidonyltrifluoromethane inhibits the reaction [Staurosporine results in increased positive regulation of reactive oxygen species biosynthetic process], in Retinal Neurons, Cells, Cultured (PMID 14642398)
- idebenone inhibits the reaction [Staurosporine results in increased positive regulation of reactive oxygen species biosynthetic process], in Retinal Neurons, Cells, Cultured (PMID 14642398)
- manganese(III)-tetrakis(4-benzoic acid)porphyrin inhibits the reaction [Staurosporine results in increased positive regulation of reactive oxygen species biosynthetic process], in Retinal Neurons, Cells, Cultured (PMID 14642398)
- [Rotenone co-treated with Oligomycins] inhibits the reaction [Staurosporine results in increased positive regulation of reactive oxygen species biosynthetic process], in Retinal Neurons, Cells, Cultured (PMID 14642398)
- S-ethyl glutathione inhibits the reaction [Staurosporine results in increased positive regulation of reactive oxygen species biosynthetic process], in Retinal Neurons, Cells, Cultured (PMID 14642398)
- Staurosporine results in increased positive regulation of reactive oxygen species biosynthetic process, in Retinal Neurons, Cells, Cultured (PMID 14642398)
- Staurosporine results in increased positive regulation of release of cytochrome c from mitochondria, in Retinal Neurons, Cells, Cultured (PMID 14642398)
- Enalapril inhibits the reaction [Staurosporine results in increased response to oxidative stress], in Telencephalon, Neurons, Cells, Cultured (PMID 10408248)
- moexipril inhibits the reaction [Staurosporine results in increased response to oxidative stress], in Telencephalon, Neurons, Cells, Cultured (PMID 10408248)
- Staurosporine results in increased response to oxidative stress, in Telencephalon, Neurons, Cells, Cultured (PMID 10408248)
